Pathway figure: Computer Image Analysis Reveals C-Myc as a Potential Biomarker for Discriminating between Keratoacanthoma and Cutaneous Squamous Cell Carcinoma
Paper: Computer Image Analysis Reveals C-Myc as a Potential Biomarker for Discriminating between Keratoacanthoma and Cutaneous Squamous Cell Carcinoma. Xinyun Fan, et al. Biomed Res Int. 2022;2022:3168503. PMC9427316, F1

Caption: The Wnt/β-catenin signaling pathway.
